Reaction: menth-8-en-2-ol:NAD+ oxidoreductase
KEGG reaction R06383

Equation
(1S,2S,4S)-Dihydrocarveol + NAD+ <=> (1S,4S)-Dihydrocarvone + NADH + H+

Compounds
  NAD+ (C00003, C21H28N7O14P2)
  NADH (C00004, C21H29N7O14P2)
  H+ (C00080, H)
  (1S,2S,4S)-Dihydrocarveol (C11413, C10H18O)
  (1S,4S)-Dihydrocarvone (C11415, C10H16O)

Substrate-product pairs
  NAD+ / NADH (RC00001)
  (1S,2S,4S)-Dihydrocarveol / (1S,4S)-Dihydrocarvone (RC00154)

Pathways
  Limonene degradation (map00903)

Enzymes
  dihydrocarveol dehydrogenase (EC 1.1.1.296)

Cross-references
  RHEA: 32390
